Text mining of the figure suggests these Homo sapiens genes: TSPO, STAT3, PINK1, IL1B, IL18

Caption: Potential mechanism of alterations in the TSPO-mediated mitophagic signaling pathway and NLRP3 inflammasome activation in bipolar disorder. Downregulated in PBMCs from BD. Upregulated in PBMCs from BD patients. Mitochondrial ROS induced by an increase in the TSPO:VDAC ratio leads to the activation of protein kinase-Cε (PKCε) through the Raf-1-MEK1/2-ERK1/2 pathway, thus promoting the gene expression of TSPO via c-Jun, activator protein 1 (AP-1), E-twenty-six oncogene homolog (ETS), and signal transducer and activator of transcription-3 (STAT-3). Moreover, TSPO, via VDAC, triggers an ROS-mediated inhibition of mitophagy, limiting PARK2-dependent ubiquitination and P62/SQTM1 recruitment. Consequently, spontaneous inflammasome activation can be induced by ROS-mediated inhibition of mitophagy. Furthermore, VDAC could lead to the activation of the NLRP3 inflammasome
Paper: TSPO upregulation in bipolar disorder and concomitant downregulation of mitophagic proteins and NLRP3 inflammasome activation. Giselli Scaini, et al. Neuropsychopharmacology. 2019 Jun;44(7):1291-1299. PMC6785146, F3
Pathway figure: Mechanism of alterations in the TSPO-mediated mitophagic signaling pathway and NLRP3 inflammasome activation in bipolar disorder
